MNXR137402: Tryptophanyl-tRNA synthetase, cytoplasmic

Reaction: diphosphate (MNXM11) [side 1] + AMP (MNXM728294) [side 1] + L-Tryptophanyl-tRNA(Trp) (MNXM741203) [side 1] = ATP (MNXM3) [side 1] + L-tryptophan (MNXM741553) [side 2] + a tRNATrp (MNXM90755) [side 1]
Not balanced or not checked. Transport between compartments.
Compounds:
- diphosphate (MNXM11; chebi:33019), HO7P2, charge -3, SMILES [H]OP(=O)([O-])OP(=O)([O-])[O-]
- AMP (MNXM728294; chebi:456215), C10H12N5O7P, charge -2, SMILES NC1=NC=NC2=C1N=CN2[C@@H]1O[C@H](COP(=O)([O-])[O-])[C@@H](O)[C@H]1O
- L-Tryptophanyl-tRNA(Trp) (MNXM741203; seedM:cpd12336)
- ATP (MNXM3; chebi:30616), C10H12N5O13P3, charge -4, SMILES NC1=NC=NC2=C1N=CN2[C@@H]1O[C@H](COP(=O)([O-])OP(=O)([O-])OP(=O)([O-])[O-])[C@@H](O)[C@H]1O
- L-tryptophan (MNXM741553; chebi:57912), C11H12N2O2, charge 0, SMILES [NH3+][C@@H](CC1=CNC2=C1C=CC=C2)C(=O)[O-]
- a tRNATrp (MNXM90755; metacycM:TRP-tRNAs), C28H34N11O21P3*, charge -3, SMILES [*]OP(=O)([O-])OC[C@H]1O[C@@H](N2C=CC(N)=NC2=O)[C@H](O)[C@@H]1OP(=O)([O-])OC[C@H]1O[C@@H](N2C=CC(N)=NC2=O)[C@H](O)[C@@H]1OP(=O)([O-])OC[C@H]1O[C@@H](N2C=NC3=C(N)N=CN=C32)[C@H](O)[C@@H]1O

The same reaction in each source database:
- ModelSEED rxn13170 (Tryptophanyl-tRNA synthetase, cytoplasmic; Tryptophanyl-tRNA synthetase,; WRS1): ATP [inside] + L-Tryptophan [outside] + tRNA(Trp) [inside] = PPi [inside] + AMP [inside] + H+ [inside] + L-Tryptophanyl-tRNA(Trp) [inside]
